# Tryptamine <=> Harman
KEGG reaction R08482

Equation
Tryptamine <=> Harman

Compounds
- Tryptamine (C00398, C10H12N2)
- Harman (C09209, C12H10N2)

Substrate-product pairs
- Tryptamine / Harman (RC02175)

Pathways
- Indole alkaloid biosynthesis (map00901)

Comment
- multi-step reaction
- incomplete reaction
